ModelSEED biochemistry: EC 2.1.1 (part 4 of 8)

920 reactions.

S-adenosyl-L-methionine:tRNA 5-methylaminomethyl-2-thiouridine methyltransferase (rxn14216): S-Adenosyl-L-methionine + tRNA containing 5-aminomethyl-2-thiouridine <=> S-Adenosyl-homocysteine + H+ + tRNA containing 5-methylaminomethyl-2-thiouridylate. EC 2.1.1.61; KEGG R00601; also called S-adenosyl-L-methionine:tRNA (5-methylaminomethyl-2-thiouridylate)-methyltransferase; S-adenosyl-L-methionine:tRNA 5-methylaminomethyl-2-thiouridinemethyltransferase; S-adenosyl-L-methionine:tRNA(5-methylaminomethyl-2-thiouridylate)-methyltransferase
tRNA 5-methylaminomethyl-2-thiouridylate 5'-methyltransferase (rxn17424): S-Adenosyl-L-methionine + tRNA-Holder <=> S-Adenosyl-homocysteine + tRNA-Containing-5MeAminoMe-2-ThioU. EC 2.1.1.61; MetaCyc 2.1.1.61-RXN; also called S-adenosyl-L-methionine:tRNA (5-methylaminomethyl-2-thio-uridylate)-methyltransferase; tRNA (5-methylaminomethyl-2-thiouridylate)-methyltransferase; transfer ribonucleate 5-methylaminomethyl-2-thiouridylate 5-methyltransferase; not balanced as written (MI:C:-5/H:-8/N:3/O:-8/P:-1/R:-3/S:1|CI:1)
tRNA (5-methylaminomethyl-2-thiouridylate)-methyltransferase (rxn26124): S-Adenosyl-L-methionine + tRNA-containing-5-CarbMeAminome-2-ThioU <=> S-Adenosyl-homocysteine + tRNA-Containing-5MeAminoMe-2-ThioU. EC 2.1.1.61; MetaCyc RXN0-5144; not balanced as written (MI:C:-2/H:-2/O:-2)
unnamed reaction (rxn43480): S-Adenosyl-L-methionine + tRNA-Containing-5AminoMe-2-ThioUrdines <=> S-Adenosyl-homocysteine + H+ + tRNA-Containing-5MeAminoMe-2-ThioU. EC 2.1.1.61; MetaCyc RXN0-5144
S-Adenosyl-L-methionine:mRNA (2'-O-methyladenosine-N6-)-methyltransferase (rxn06484): S-Adenosyl-L-methionine + m7G(5')pppAm <=> S-Adenosyl-homocysteine + H+ + m7G(5')pppm6Am (mRNA containing an N6,2'-O-dimethyladenosine cap). EC 2.1.1.62; KEGG R03788; also called (2'-O-methyladenosine-N6-)-methyltransferase; S-Adenosyl-L-methionine:mRNA; not balanced as written (MI:C:10/H:14/O:12/P:2/R:2|CI:-2)
S-adenosyl-L-methionine:mRNA (2'-O-methyladenosine-6-N-)-methyltransferase (rxn17425): S-Adenosyl-L-methionine + m7G(5')pppAm <=> S-Adenosyl-homocysteine + H+ + m7G(5')pppm6Am. EC 2.1.1.62; MetaCyc 2.1.1.62-RXN; also called S-adenosyl-L-methionine:mRNA (2'-O-methyladenosine-N6-)-methyltransferase; mRNA (2'-O-methyladenosine-N6-)-methyltransferase; messenger ribonucleate 2'-O-methyladenosine NG-methyltransferase
2.1.1.62-RXN.n (rxn37909): S-Adenosyl-L-methionine + m7G(5')pppAm <=> S-Adenosyl-homocysteine + H+ + m7G(5')pppm6Am. EC 2.1.1.62; MetaCyc 2.1.1.62-RXN; also called S-adenosyl-L-methionine:mRNA (2'-O-methyladenosine-6-N-)-methyltransferase; S-adenosyl-L-methionine:mRNA (2'-O-methyladenosine-N6-)-methyltransferase; mRNA (2'-O-methyladenosine-N6-)-methyltransferase; messenger ribonucleate 2'-O-methyladenosine NG-methyltransferase; obsolete duplicate of rxn17425
unnamed reaction (rxn43738): S-Adenosyl-L-methionine + m7G5-pppAm-mRNAs <=> S-Adenosyl-homocysteine + H+ + m7G5-pppm6Am-mRNAs. EC 2.1.1.62; MetaCyc 2.1.1.62-RXN
DNA-6-O-methylguanine:protein-L-cysteine S-methyltransferase (rxn06647): Protein L-cysteine + DNA containing 6-O-methylguanine <=> Protein S-methyl-L-cysteine + DNA containing guanine. EC 2.1.1.63; KEGG R04314
methylated-DNA-[protein]-cysteine S-methyltransferase (rxn17426): DNA-6-O-Methyl-Guanines + PROT-CYS <=> DNA-Guanines + Protein-S-methyl-L-cysteine. EC 2.1.1.63; MetaCyc 2.1.1.63-RXN; also called 6-O-methylguanine-DNA methyltransferase; DNA-6-O-methylguanine:[protein]-L-cysteine S-methyltransferase; O-6-methylguanine-DNA-alkyltransferase
methylated-DNA-[protein]-cysteine S-methyltransferase (rxn17427): DNA-6-O-Methyl-Guanines + PROT-CYS <=> DNA-Guanines + Protein-S-methyl-L-cysteine. EC 2.1.1.63; MetaCyc 2.1.1.63-RXN; also called 6-O-methylguanine-DNA methyltransferase; DNA-6-O-methylguanine:[protein]-L-cysteine S-methyltransferase; O-6-methylguanine-DNA-alkyltransferase; obsolete duplicate of rxn17426
unnamed reaction (rxn43520): PROT-CYS + CPD-19186 <=> Protein-S-methyl-L-cysteine + a-thymine-in-DNA. EC 2.1.1.63; MetaCyc RXN-17824
S-adenosyl-L-methionine:2-nonaprenyl-3-methyl-5-hydroxy-6-methoxy-1,4-benzoquinone 3-O-methyltransferase (rxn05003): S-Adenosyl-L-methionine + 3-Demethylubiquinone-9 <=> S-Adenosyl-homocysteine + Ubiquinone-9. EC 2.1.1.64; KEGG R07235; BiGG 3DMUBQ9MT; also called 1,4-benzoquinone 3-O-methyltransferase; S-adenosyl-L-methionine:2-nonaprenyl-3-methyl-5-hydroxy-6-methoxy-
3-demethylubiquinone-9 3-o-methyltransferase (rxn06942): S-Adenosyl-L-methionine + 2-Octaprenyl-3-methyl-5-hydroxy-6-methoxy-1,4-benzoquinone <=> S-Adenosyl-homocysteine + Q. EC 2.1.1.64; not balanced as written (MI:C:-30/H:-49|CI:-1)
5-demethylubiquinone-8 methyltransferase (rxn08353): S-Adenosyl-L-methionine + 2-Octaprenyl-3-methyl-5-hydroxy-6-methoxy-1,4-benzoquinol <=> S-Adenosyl-homocysteine + H+ + Ubiquinol-8. EC 2.1.1.64; MetaCyc DHHB-METHYLTRANSFER-RXN; BiGG DMQMT; also called 3-Dimethylubiquinonol 3-methyltransferase; 3-demethylubiquinone-8 3-O-methyltransferase
R05614 (rxn11946): S-Adenosyl-L-methionine + 2-Octaprenyl-3-methyl-5-hydroxy-6-methoxy-1,4-benzoquinone <=> S-Adenosyl-homocysteine + H+ + Ubiquinone-8. EC 2.1.1.64; KEGG R05614
3-Demethylubiquinone-9 3-O-methyltransferase (rxn17428): S-Adenosyl-L-methionine + 3-demethylubiquinol-9 <=> S-Adenosyl-homocysteine + H+ + ubiquinol(9). EC 2.1.1.64; MetaCyc 2.1.1.64-RXN; Rhea 17049, 17050, 17051, 17052; also called 2-octaprenyl-3-methyl-5-hydroxy-6-methoxy-1,4-benzoquinone methyltransferase; 5-demethylubiquinone-9 methyltransferase; OMHMB-methyltransferase
3-Demethylubiquinone-9 3-O-methyltransferase (rxn17429): S-Adenosyl-L-methionine + 3-demethylubiquinol-9 <=> S-Adenosyl-homocysteine + H+ + ubiquinol(9). EC 2.1.1.64; MetaCyc 2.1.1.64-RXN; Rhea 17049, 17050, 17051, 17052; also called 2-octaprenyl-3-methyl-5-hydroxy-6-methoxy-1,4-benzoquinone methyltransferase; 5-demethylubiquinone-9 methyltransferase; OMHMB-methyltransferase; obsolete duplicate of rxn17428
COQ3 (gene name) (rxn22118): S-Adenosyl-L-methionine + Demethylated-Ubiquinols <=> S-Adenosyl-homocysteine + H+ + Ubiquinols. EC 2.1.1.64; MetaCyc RXN-11758; also called 2-octaprenyl-3-methyl-5-hydroxy-6-methoxy-1,4-benzoquinone methyltransferase; 3-demethylubiquinol 3-O-methyltransferase; 5-demethylubiquinone-9 methyltransferase; Coq3 O-methyltransferase
3-demethylubiquinone-7 3-O-methyltransferase (rxn22119): S-Adenosyl-L-methionine + 2-heptaprenyl-3-methyl-5-hydroxy-6-methoxy-1,4-benzoquinol <=> S-Adenosyl-homocysteine + H+ + ubiquinol(7). EC 2.1.1.64; MetaCyc RXN-9229; Rhea 44404, 44405, 44406, 44407; also called 5-demethylubiquinone-7 methyltransferase
3-demethylubiquinone-10 3-O-methyltransferase (rxn22120): S-Adenosyl-L-methionine + 3-demethylubiquinol-10 <=> S-Adenosyl-homocysteine + H+ + ubiquinol(10). EC 2.1.1.64; MetaCyc RXN-9237; Rhea 44412, 44413, 44414, 44415; also called 5-demethylubiquinone-10 methyltransferase
3-demethylubiquinone-10 3-O-methyltransferase (rxn25465): S-Adenosyl-L-methionine + 3-demethylubiquinol-10 <=> S-Adenosyl-homocysteine + H+ + ubiquinol(10). EC 2.1.1.64; MetaCyc RXN-9237; Rhea 44412, 44413, 44414, 44415; also called 5-demethylubiquinone-10 methyltransferase; obsolete duplicate of rxn22120
3-demethylubiquinol-6 3-O-methyltransferase (rxn26731): S-Adenosyl-L-methionine + 2-hexaprenyl-3-methyl-5-hydroxy-6-methoxy-1,4-benzoquinol <=> S-Adenosyl-homocysteine + H+ + Ubiquinol-6. EC 2.1.1.64; MetaCyc RXN3O-102; Rhea 44400, 44401, 44402, 44403
3-demethylubiquinol-6 3-O-methyltransferase (rxn26732): S-Adenosyl-L-methionine + 2-hexaprenyl-3-methyl-5-hydroxy-6-methoxy-1,4-benzoquinol <=> S-Adenosyl-homocysteine + H+ + Ubiquinol-6. EC 2.1.1.64; MetaCyc RXN3O-102; Rhea 44400, 44401, 44402, 44403; obsolete duplicate of rxn26731
- (rxn32357): S-Adenosyl-L-methionine + 2-Octaprenyl-3-methyl-5-hydroxy-6-methoxy-1,4-benzoquinone <=> S-Adenosyl-homocysteine + H+ + Ubiquinone-8. EC 2.1.1.64; KEGG R05614; obsolete duplicate of rxn11946
5-demethylubiquinone-8 methyltransferase (rxn40674): S-Adenosyl-L-methionine + H+ + 2-Octaprenyl-3-methyl-5-hydroxy-6-methoxy-1,4-benzoquinone <=> S-Adenosyl-homocysteine + Ubiquinol-8. EC 2.1.1.64; MetaCyc DHHB-METHYLTRANSFER-RXN; Rhea 28679, 28680, 28681, 28682; not balanced as written (CI:-2)
S-Adenosyl-L-methionine:licodione 2'-O-methyltransferase (rxn02587): S-Adenosyl-L-methionine + Licodione <=> S-Adenosyl-homocysteine + H+ + 2'-O-Methyllicodione. EC 2.1.1.65; KEGG R03623; MetaCyc LICODIONE-2-O-METHYLTRANSFERASE-RXN; Rhea 18521, 18522, 18523, 18524; also called licodione 2'-O-methyltransferase
S-Adenosyl-L-methionine:rRNA (adenosine-2'-O-)-methyltransferase (rxn06024): S-Adenosyl-L-methionine + rRNA <=> S-Adenosyl-homocysteine + rRNA containing a single residue of 2'-O-methyladenosine. EC 2.1.1.66; KEGG R01675; not balanced as written (MI:C:5/H:2/N:5/O:3/P:1/R:-1|CI:-3)
rRNA (adenosine-2'-O-)-methyltransferase (rxn17430): S-Adenosyl-L-methionine + rRNA-Holder <=> S-Adenosyl-homocysteine + 2-o-methyladenosine-rRNAs. EC 2.1.1.66; MetaCyc 2.1.1.66-RXN; also called RNA-pentose methylase; S-adenosyl-L-methionine:rRNA (adenosine-2'-O)-methyltransferase; rRNA adenosine 2'-methylase; ribosomal ribonucleate adenosine 2'-methyltransferase; not balanced as written (CPDFORMERROR)
S-Adenosyl-L-methionine:thiopurine S-methyltransferase (rxn02629): S-Adenosyl-L-methionine + Thiopurine <=> S-Adenosyl-homocysteine + H+ + Thiopurine S-methylether. EC 2.1.1.67; KEGG R03701, R08236; Rhea 12609, 12610, 12611, 12612; also called S-adenosyl-L-methionine:6-mercaptopurin S-methyltransferase
S-adenosyl-L-methionine:6-thioinosine 5'-monophosphate S-methyltransferase (rxn11767): S-Adenosyl-L-methionine + 6-Thioinosine 5'-monophosphate <=> S-Adenosyl-homocysteine + 6-Methylthioinosine-5'-monophosphate. EC 2.1.1.67; KEGG R08239; also called S-adenosyl-L-methionine:6-thioinosine 5'-monophosphate
S-adenosyl-L-methionine:6-thioguanosine monophosphate S-methyltransferase (rxn11774): S-Adenosyl-L-methionine + 6-Thioguanosine monophosphate <=> S-Adenosyl-homocysteine + 6-Methylthioguanosine monophosphate. EC 2.1.1.67; KEGG R08246; also called S-adenosyl-L-methionine:6-thioguanosine monophosphate; not balanced as written (MI:-:2/H:-1|CI:-1)
mercaptopurine methyltransferase (rxn27317): S-Adenosyl-L-methionine + Thiopurines <=> S-Adenosyl-homocysteine + H+ + Thiopurine-Methylethers. EC 2.1.1.67; MetaCyc THIOPURINE-S-METHYLTRANSFERASE-RXN; also called 6-thiopurine transmethylase; S-adenosyl-L-methionine:thiopurine S-methyltransferase; TPMT; thiopurine S-methyltransferase
S-Adenosyl-L-methionine:3,4-dihydroxy-trans-cinnamate 3-O-methyltransferase (rxn01712): S-Adenosyl-L-methionine + 5-Hydroxyferulate <=> S-Adenosyl-homocysteine + H+ + Sinapate. EC 2.1.1.68; KEGG R02379; MetaCyc RXN-3422; Rhea 60952, 60953, 60954, 60955; also called 3-O-methyltransferase; S-Adenosyl-L-methionine:3,4-dihydroxy-trans-cinnamate
S-Adenosyl-L-methionine:3,4-dihydroxy-trans-cinnamate 3-O-methyltransferase (rxn02414): S-Adenosyl-L-methionine + Caffeate <=> S-Adenosyl-homocysteine + H+ + Ferulate. EC 2.1.1.68; KEGG R03366; MetaCyc RXN-1104; Rhea 20225, 20226, 20227, 20228; also called 3-O-methyltransferase; S-Adenosyl-L-methionine:3,4-dihydroxy-trans-cinnamate; S-adenosyl-L-methionine:caffeic acid-O-methyltransferase; caffeate 3-O-methyltransferase
caffeic aldehyde:3,4-dihydroxy-trans-cinnamate 3-O-methyltransferase (rxn04428): S-Adenosyl-L-methionine + Caffeyl aldehyde <=> S-Adenosyl-homocysteine + H+ + Ferulaldehyde. EC 2.1.1.68; KEGG R06574
S-adenosyl-L-methionine:3,4-dihydroxy-trans-cinnamate 3-O-methyltransferase (rxn04429): S-Adenosyl-L-methionine + Caffeyl alcohol <=> S-Adenosyl-homocysteine + H+ + Coniferol. EC 2.1.1.68; KEGG R06575; also called 3-O-methyltransferase; S-adenosyl-L-methionine:3,4-dihydroxy-trans-cinnamate
S-adenosyl-L-methionine:3,4-dihydroxy-trans-cinnamate 3-O-methyltransferase (rxn04430): S-Adenosyl-L-methionine + 5-Hydroxyconiferaldehyde <=> S-Adenosyl-homocysteine + H+ + Sinapaldehyde. EC 2.1.1.68; KEGG R06576; MetaCyc RXN-1143; also called 3-O-methyltransferase; S-adenosyl-L-methionine:3,4-dihydroxy-trans-cinnamate
S-adenosyl-L-methionine:3,4-dihydroxy-trans-cinnamate 3-O-methyltransferase (rxn04431): S-Adenosyl-L-methionine + 5-Hydroxyconiferyl alcohol <=> S-Adenosyl-homocysteine + H+ + Sinapyl alcohol. EC 2.1.1.68; KEGG R06577; also called 3-O-methyltransferase; S-adenosyl-L-methionine:3,4-dihydroxy-trans-cinnamate
S-adenosyl-L-methionine:3,4-dihydroxy-trans-cinnamate 3-O-methyltransferase (rxn32745): S-Adenosyl-L-methionine + 5-Hydroxyconiferaldehyde <=> S-Adenosyl-homocysteine + H+ + Sinapaldehyde. EC 2.1.1.68; KEGG R06576; MetaCyc RXN-1143; also called 3-O-methyltransferase; S-adenosyl-L-methionine:3,4-dihydroxy-trans-cinnamate; obsolete duplicate of rxn04430
S-Adenosyl-L-methionine:3,4-dihydroxy-trans-cinnamate 3-O-methyltransferase (rxn33470): S-Adenosyl-L-methionine + 5-Hydroxyferulate <=> S-Adenosyl-homocysteine + H+ + Sinapate. EC 2.1.1.68; KEGG R02379; MetaCyc RXN-3422; Rhea 60952, 60953, 60954, 60955; also called 3-O-methyltransferase; S-Adenosyl-L-methionine:3,4-dihydroxy-trans-cinnamate; obsolete duplicate of rxn01712
S-Adenosyl-L-methionine:bergaptol O-methyltransferase (rxn02068): S-Adenosyl-L-methionine + Bergaptol <=> S-Adenosyl-homocysteine + Bergapten. EC 2.1.1.69; KEGG R02882; MetaCyc 2.1.1.69-RXN; Rhea 11808, 11809, 11810, 11811; also called 5-hydroxyfuranocoumarin 5-O-methyltransferase; BMT; S-adenosyl-L-methionine:5-hydroxyfuranocoumarin 5-O-methyltransferase; S-adenosyl-L-methionine:5-hydroxyfurocoumarin 5-O-methyltransferase
S-Adenosyl-L-methionine:5-hydroxyfuranocoumarin O-methyltransferase (rxn12179): S-Adenosyl-L-methionine + 5-Hydroxyxanthotoxin <=> S-Adenosyl-homocysteine + Isopimpinellin. EC 2.1.1.69; KEGG R08538; MetaCyc RXN-14041; Rhea 24894, 24895, 24896, 24897
RXN-8448.c (rxn24930): S-Adenosyl-L-methionine + 5-Hydroxyfurocoumarins <=> S-Adenosyl-homocysteine + 5-Methoxyfurocoumarins. EC 2.1.1.69; MetaCyc RXN-8448
S-Adenosyl-L-methionine:xanthotoxol O-methyltransferase (rxn02136): S-Adenosyl-L-methionine + Xanthotoxol <=> S-Adenosyl-homocysteine + H+ + Methoxsalen. EC 2.1.1.70, 2.1.1.93; KEGG R02982; MetaCyc RXN-12092; Rhea 17901, 17902, 17903, 17904; also called 8-hydroxyfuranocoumarin 8-O-methyltransferase; S-adenosyl-L-methionine-xanthotoxol O-methyltransferase; S-adenosyl-L-methionine:8-hydroxyfuranocoumarin 8-O-methyltransferase; S-adenosyl-L-methionine:8-hydroxyfurocoumarin 8-O-methyltransferase
S-adenosyl-L-methionine:xanthotoxol O-methyltransferase (rxn17431): S-Adenosyl-L-methionine + 8-Hydroxyfurocoumarins <=> S-Adenosyl-homocysteine + H+ + 8-Methoxyfurocoumarins. EC 2.1.1.70; MetaCyc 2.1.1.70-RXN; also called 8-hydroxyfuranocoumarin 8-O-methyltransferase; S-adenosyl-L-methionine-xanthotoxol O-methyltransferase; S-adenosyl-L-methionine:8-hydroxyfuranocoumarin 8-O-methyltransferase; S-adenosyl-L-methionine:8-hydroxyfurocoumarin 8-O-methyltransferase
S-Adenosyl-L-methionine:phosphatidyl-N-dimethylethanolamine N-methyltransferase (rxn05970): S-Adenosyl-L-methionine + Phosphatidyl-N-dimethylethanolamine <=> S-Adenosyl-homocysteine + H+ + Lecithin. EC 2.1.1.71; KEGG R01320; BiGG OPI3_2; also called Methylene-fatty-acyl-phospholipid synthase; N-methyltransferase; S-Adenosyl-L-methionine:phosphatidyl-N-methylethanolamine
S-Adenosyl-L-methionine:phosphatidyl-N-methylethanolamine N-methyltransferase (rxn06376): S-Adenosyl-L-methionine + Phosphatidyl-N-methylethanolamine <=> S-Adenosyl-homocysteine + H+ + Phosphatidyl-N-dimethylethanolamine. EC 2.1.1.71; KEGG R03424; BiGG OPI3_1; also called Methylene-fatty-acyl-phospholipid synthase; N-methyltransferase; Phosphatidyl-N-methylethanolamine N-methyltransferase; S-Adenosyl-L-methionine:phosphatidyl-N-methylethanolamine
phospholipid methyltransferase (rxn17432): S-Adenosyl-L-methionine + CPD-405 <=> S-Adenosyl-homocysteine + H+ + CPD-160. EC 2.1.1.71; MetaCyc 2.1.1.71-RXN; also called PLMT; S-adenosyl-L-methionine:phosphatidyl-N-methylethanolamine N-methyltransferase; methyltransferase II; phosphatidyl-N-methylethanolamine N-methyltransferase
phospholipid methyltransferase (rxn17433): S-Adenosyl-L-methionine + CPD-405 <=> S-Adenosyl-homocysteine + H+ + CPD-160. EC 2.1.1.71; MetaCyc 2.1.1.71-RXN; also called PLMT; S-adenosyl-L-methionine:phosphatidyl-N-methylethanolamine N-methyltransferase; methyltransferase II; phosphatidyl-N-methylethanolamine N-methyltransferase; obsolete duplicate of rxn17432, rxn27503
phosphatidyl-N-dimethylethanolamine N-methyltransferase (rxn26762): S-Adenosyl-L-methionine + CPD-160 <=> S-Adenosyl-homocysteine + H+ + Lecithin. EC 2.1.1.71; MetaCyc RXN4FS-2
phosphatidyl-N-dimethylethanolamine N-methyltransferase (rxn26763): S-Adenosyl-L-methionine + CPD-160 <=> S-Adenosyl-homocysteine + H+ + Lecithin. EC 2.1.1.71; MetaCyc RXN4FS-2; obsolete duplicate of rxn26762, rxn28847
phospholipid methyltransferase (rxn27503): S-Adenosyl-L-methionine + CPD-405 <=> S-Adenosyl-homocysteine + H+ + CPD-160. EC 2.1.1.71; MetaCyc 2.1.1.71-RXN; also called PLMT; S-adenosyl-L-methionine:phosphatidyl-N-methylethanolamine N-methyltransferase; methyltransferase II; phosphatidyl-N-methylethanolamine N-methyltransferase; obsolete duplicate of rxn17432, rxn17433
phosphatidyl-N-dimethylethanolamine N-methyltransferase (rxn28847): S-Adenosyl-L-methionine + CPD-160 <=> S-Adenosyl-homocysteine + H+ + Lecithin. EC 2.1.1.71; MetaCyc RXN4FS-2; obsolete duplicate of rxn26762, rxn26763
S-Adenosyl-L-methionine:phosphatidyl-N-dimethylethanolamine N-methyltransferase (rxn32753): S-Adenosyl-L-methionine + Phosphatidyl-N-dimethylethanolamine <=> S-Adenosyl-homocysteine + H+ + Lecithin. EC 2.1.1.71; KEGG R01320; BiGG OPI3_2; also called Methylene-fatty-acyl-phospholipid synthase; N-methyltransferase; S-Adenosyl-L-methionine:phosphatidyl-N-methylethanolamine; obsolete duplicate of rxn05970
Phosphatidyl-N-methylethanolamine N-methyltransferase (rxn33063): S-Adenosyl-L-methionine + Phosphatidyl-N-methylethanolamine <=> S-Adenosyl-homocysteine + H+ + Phosphatidyl-N-dimethylethanolamine. EC 2.1.1.71; KEGG R03424; BiGG OPI3_1; also called Methylene-fatty-acyl-phospholipid synthase; N-methyltransferase; S-Adenosyl-L-methionine:phosphatidyl-N-methylethanolamine; S-Adenosyl-L-methionine:phosphatidyl-N-methylethanolamine N-methyltransferase; obsolete duplicate of rxn06376
R02961 (rxn06285): S-Adenosyl-L-methionine + DNA adenine <=> S-Adenosyl-homocysteine + H+ + DNA 6-methylaminopurine. EC 2.1.1.72; KEGG R02961
restriction-modification system (rxn17434): S-Adenosyl-L-methionine + DNA-Adenines <=> S-Adenosyl-homocysteine + H+ + DNA-6-Methyl-Amino-Purines. EC 2.1.1.72; MetaCyc 2.1.1.72-RXN; also called modification methylase; site-specific DNA-methyltransferase (adenine-specific)
5,10-Methylenetetrahydrofolate:tRNA-UpsiC (uracil-5-)-methyltransferase (rxn06459): 5-10-Methylenetetrahydrofolate + FADH2 + tRNA UpsiC <=> FAD + Tetrahydrofolate + tRNA TpsiC. EC 2.1.1.74; KEGG R03704; also called (uracil-5-)-methyltransferase; 5,10-Methylenetetrahydrofolate:tRNA-UpsiC
5,10-methylenetetrahydrofolate:tRNA (uracil54-C5)-methyltransferase (rxn17435): 5-10-Methylenetetrahydrofolate + FADH2 + tRNA-with-uridine-54 <=> FAD + Tetrahydrofolate + tRNA-with-ribothymidine-54. EC 2.1.1.74; MetaCyc 2.1.1.74-RXN; also called 5,10-methylenetetrahydrofolate:tRNA (uracil-5-)-methyl-transferase; 5,10-methylenetetrahydrofolate:tRNA-UpsiC (uracil-5-)-methyl-transferase; TrmFO; folate-dependent ribothymidyl synthase; not balanced as written (CPDFORMERROR)
unnamed reaction (rxn44298): FADH2 + 16S-rRNA-uracil1498 + METHYLENE-THF-GLU-N <=> FAD + THF-GLU-N + tRNA-containing-5Me-uridine54. EC 2.1.1.74; MetaCyc 2.1.1.74-RXN
S-Adenosyl-L-methionine:5,7,4'-trihydroxyflavone 4'-O-methyltransferase (rxn02548): S-Adenosyl-L-methionine + Apigenin <=> S-Adenosyl-homocysteine + H+ + Acacetin. EC 2.1.1.75; KEGG R03571; MetaCyc APIGENIN-4-O-METHYLTRANSFERASE-RXN; Rhea 20429, 20430, 20431, 20432; also called 4'-O-methyltransferase; Apigenin 4'-O-methyltransferase; Flavonoid O-methyltransferase; S-Adenosyl-L-methionine:5,7,4'-trihydroxyflavone
S-Adenosyl-L-methionine:3,5,7,3',4'-pentahydroxyfavone 3-O-methyltransferase (rxn01556): S-Adenosyl-L-methionine + Quercetin <=> S-Adenosyl-homocysteine + H+ + 3-O-Methylquercetin. EC 2.1.1.76; KEGG R02157; MetaCyc QUERCETIN-3-O-METHYLTRANSFERASE-RXN; Rhea 17673, 17674, 17675, 17676; also called 3-O-methyltransferase; S-Adenosyl-L-methionine:3,5,7,3',4'-pentahydroxyfavone; S-adenosyl-L-methionine:3,5,7,3',4'-pentahydroxyflavone 3-O-methyltransferase; flavonoid 3-methyltransferase
S-Adenosyl-L-methionine:kaempferol 3-O-methyltransferase (rxn03410): S-Adenosyl-L-methionine + Luteolin <=> S-Adenosyl-homocysteine + 3-Methoxyapigenin. EC 2.1.1.76; KEGG R05035; also called 3-O-methyltransferase; S-Adenosyl-L-methionine:3,5,7,3',4'-pentahydroxyfavone; S-Adenosyl-L-methionine:3,5,7,4'-tetrahydroxyfavone 3-O-methyltransferase
S-Adenosyl-L-methionine:protein-L-isoaspartate O-methyltransferase (rxn06614): S-Adenosyl-L-methionine + Protein L-isoaspartate <=> S-Adenosyl-homocysteine + Protein L-isoaspartate methyl ester. EC 2.1.1.77; KEGG R04190; Rhea 12705, 12706, 12707, 12708
protein D-aspartate methyltransferase (rxn17436): S-Adenosyl-L-methionine + PROTEIN-L-BETA-ISOASPARTATES <=> S-Adenosyl-homocysteine + H+ + PROTEIN-L-BETA-ISOSPARTATE-METHYL-ESTERS. EC 2.1.1.77; MetaCyc 2.1.1.77-RXN; also called D-aspartyl/L-isoaspartyl methyltransferase; L-aspartyl/L-isoaspartyl protein methyltransferase; L-isoaspartyl/D-aspartyl protein carboxyl methyltransferase; S-adenosyl-L-methionine:protein-L-isoaspartate O-methyltransferase
S-Adenosyl-L-methionine:isoorientin 3'-O-methyltransferase (rxn02649): S-Adenosyl-L-methionine + Isoorientin <=> S-Adenosyl-homocysteine + H+ + Isoscoparin. EC 2.1.1.78; KEGG R03731; Rhea 24096, 24097, 24098, 24099
isoorientin 3'-methyltransferase (rxn19949): S-Adenosyl-L-methionine + H+ + Orientin <=> S-Adenosyl-homocysteine + Isoscoparin. EC 2.1.1.78; MetaCyc ISOORIENTIN-3-O-METHYLTRANSFERASE-RXN; also called S-adenosyl-L-methionine:isoorientin 3'-O-methyltransferase; isoorientin 3'-O-methyltransferase
S-Adenosyl-L-methionine:unsaturated-phospholipid methyltransferase (cyclizing) (rxn06373): S-Adenosyl-L-methionine + Phospholipid olefinic fatty acid <=> S-Adenosyl-homocysteine + H+ + Phospholipid cyclopropane fatty acid. EC 2.1.1.79; KEGG R03411; also called (cyclizing); S-Adenosyl-L-methionine:unsaturated-phospholipid methyltransferase
cyclopropane fatty acid synthase (Phosphatidylethanolamine, n-C16:0) (rxn08206): 2 S-Adenosyl-L-methionine + phosphatidylethanolamine dihexadec-9enoyl <=> 2 S-Adenosyl-homocysteine + 3 H+ + cyclopropane phosphatidylethanolamine dihexadec-9,10-cyclo-anoyl. EC 2.1.1.79; BiGG CFAS160E
cyclopropane fatty acid synthase (Phosphatidylglycerol, n-C16:0) (rxn08207): 2 S-Adenosyl-L-methionine + Phosphatidylglycerol dihexadec-9-enoyl <=> 2 S-Adenosyl-homocysteine + 2 H+ + cyclopropane phosphatidylglycerol dihexadec-9,10-cyclo-anoyl. EC 2.1.1.79; BiGG CFAS160G
cyclopropane fatty acid synthase (Phosphatidylethanolamine, n-C18:0) (rxn08208): 2 S-Adenosyl-L-methionine + phosphatidylethanolamine dioctadec-11-enoyl <=> 2 S-Adenosyl-homocysteine + 3 H+ + cyclopropane phosphatidylethanolamine dioctadec-11,12-cyclo-anoyl. EC 2.1.1.79; BiGG CFAS180E
cyclopropane fatty acid synthase (Phosphatidylglycerol, n-C18:0) (rxn08209): 2 S-Adenosyl-L-methionine + Phosphatidylglycerol dioctadec-11-enoyl <=> 2 S-Adenosyl-homocysteine + 2 H+ + cyclopropane phosphatidylglycerol dioctadec-11,12-cyclo-anoyl. EC 2.1.1.79; BiGG CFAS180G
S-adenosyl-L-methionine:unsaturated-phospholipid methyltransferase (cyclizing) (rxn17437): S-Adenosyl-L-methionine + Phospholipid-Olefinic-Fatty-Acids <=> S-Adenosyl-homocysteine + H+ + Phospholipid-Cyclopropane-Fatty-Acids. EC 2.1.1.79; MetaCyc 2.1.1.79-RXN; also called CFA synthase; cyclopropane fatty acid synthase; cyclopropane fatty acid synthetase; cyclopropane synthase
S-adenosyl-L-methionine:unsaturated-phospholipid methyltransferase (cyclizing) (rxn17438): S-Adenosyl-L-methionine + Phospholipid-Olefinic-Fatty-Acids <=> S-Adenosyl-homocysteine + H+ + Phospholipid-Cyclopropane-Fatty-Acids. EC 2.1.1.79; MetaCyc 2.1.1.79-RXN; also called CFA synthase; cyclopropane fatty acid synthase; cyclopropane fatty acid synthetase; cyclopropane synthase; obsolete duplicate of rxn17437, rxn37910, rxn37911
RXN-7421.c (rxn24288): S-Adenosyl-L-methionine + Oleate <=> S-Adenosyl-homocysteine + H+ + dihydrosterculate. EC 2.1.1.79; MetaCyc RXN-7421
RXN-7421.v (rxn24289): S-Adenosyl-L-methionine + Oleate <=> S-Adenosyl-homocysteine + H+ + dihydrosterculate. EC 2.1.1.79; MetaCyc RXN-7421; obsolete duplicate of rxn24288, rxn38414, rxn38415
trans-delta18-37-hydroxy-38-methyl-C58:1-[acp] reductase (rxn26626): a trans-delta18-37-hydroxy-38-methyl-C58:1-[acp] <=> a trans-methoxy-C60-meroacyl-[acp]. EC 2.1.1.79; MetaCyc RXN1G-3256; not balanced as written (MI:C:2/H:4)
2.1.1.79-RXN.d (rxn37910): S-Adenosyl-L-methionine + Phospholipid-Olefinic-Fatty-Acids <=> S-Adenosyl-homocysteine + H+ + Phospholipid-Cyclopropane-Fatty-Acids. EC 2.1.1.79; MetaCyc 2.1.1.79-RXN; also called CFA synthase; S-adenosyl-L-methionine:unsaturated-phospholipid methyltransferase (cyclizing); cyclopropane fatty acid synthase; cyclopropane fatty acid synthetase; obsolete duplicate of rxn17437, rxn17438, rxn37911
2.1.1.79-RXN.n (rxn37911): S-Adenosyl-L-methionine + Phospholipid-Olefinic-Fatty-Acids <=> S-Adenosyl-homocysteine + H+ + Phospholipid-Cyclopropane-Fatty-Acids. EC 2.1.1.79; MetaCyc 2.1.1.79-RXN; also called CFA synthase; S-adenosyl-L-methionine:unsaturated-phospholipid methyltransferase (cyclizing); cyclopropane fatty acid synthase; cyclopropane fatty acid synthetase; obsolete duplicate of rxn17437, rxn17438, rxn37910
RXN-7421.d (rxn38414): S-Adenosyl-L-methionine + Oleate <=> S-Adenosyl-homocysteine + H+ + dihydrosterculate. EC 2.1.1.79; MetaCyc RXN-7421; obsolete duplicate of rxn24288, rxn24289, rxn38415
RXN-7421.n (rxn38415): S-Adenosyl-L-methionine + Oleate <=> S-Adenosyl-homocysteine + H+ + dihydrosterculate. EC 2.1.1.79; MetaCyc RXN-7421; obsolete duplicate of rxn24288, rxn24289, rxn38414
trans-delta18-37-hydroxy-38-methyl-C58:1-[acp] reductase (rxn38608): a trans-delta18-37-hydroxy-38-methyl-C58:1-[acp] <=> a trans-methoxy-C60-meroacyl-[acp]. EC 2.1.1.79; MetaCyc RXN1G-3256; not balanced as written (MI:C:2/H:4); obsolete duplicate of rxn26626, rxn38609
trans-delta18-37-hydroxy-38-methyl-C58:1-[acp] reductase (rxn38609): a trans-delta18-37-hydroxy-38-methyl-C58:1-[acp] <=> a trans-methoxy-C60-meroacyl-[acp]. EC 2.1.1.79; MetaCyc RXN1G-3256; not balanced as written (MI:C:2/H:4); obsolete duplicate of rxn26626, rxn38608
S-Adenosyl-L-methionine:protein-L-glutamate O-methyltransferase (rxn06195): S-Adenosyl-L-methionine + Protein glutamate <=> S-Adenosyl-homocysteine + Protein glutamate methyl ester. EC 2.1.1.80; KEGG R02623
protein methylase II (rxn19292): S-Adenosyl-L-methionine + Protein-Glutamates <=> S-Adenosyl-homocysteine + protein-L-glutamate-O4-methyl-ester. EC 2.1.1.80; MetaCyc CHER-RXN; also called MCP methyltransferase I; MCP methyltransferase II; S-adenosyl-L-methionine:protein-L-glutamate O-methyltransferase; S-adenosylmethionine-glutamyl methyltransferase
CHER-RXN.d (rxn38063): S-Adenosyl-L-methionine + Protein-Glutamates <=> S-Adenosyl-homocysteine + protein-L-glutamate-O4-methyl-ester. EC 2.1.1.80; MetaCyc CHER-RXN; also called MCP methyltransferase I; MCP methyltransferase II; S-adenosyl-L-methionine:protein-L-glutamate O-methyltransferase; S-adenosylmethionine-glutamyl methyltransferase; obsolete duplicate of rxn19292
unnamed reaction (rxn45324): S-Adenosyl-L-methionine + Protein-alpha-L-Glutamates <=> S-Adenosyl-homocysteine + protein-L-glutamate-O4-methyl-ester. EC 2.1.1.80; MetaCyc CHER-RXN
S-Adenosyl-L-methionine:3',4',5,7-tetrahydroxy-3-methoxyflavone 7-O-methyltransferase (rxn03633): S-Adenosyl-L-methionine + 3-O-Methylquercetin <=> S-Adenosyl-homocysteine + H+ + 3,7-Di-O-methylquercetin. EC 2.1.1.82; KEGG R05323; MetaCyc 2.1.1.82-RXN; Rhea 16181, 16182, 16183, 16184; also called 3-methylquercetin 7-O-methyltransferase; 3-methylquercitin 7-O-methyltransferase [mis-spelt]; 7-O-methyltransferase; 7-OMT
S-Adenosyl-L-methionine:3',4',5-trihydroxy-3,7-dimethoxyflavone 4'-O-methyltransferase (rxn02472): S-Adenosyl-L-methionine + 3,7-Di-O-methylquercetin <=> S-Adenosyl-homocysteine + H+ + 3,7,4'-Tri-O-methylquercetin. EC 2.1.1.83; KEGG R03456; MetaCyc 2.1.1.83-RXN; Rhea 21832, 21833, 21834, 21835; also called 3,7-dimethylquercetin 4'-O-methyltransferase; 3,7-dimethylquercitin 4'-O-methyltransferase [mis-spelt]; 4'-O-methyltransferase; 4'-OMT
S-Adenosyl-L-methionine:3',4',5,6-tetrahydroxy-3,7-dimethoxyflavone 6-O-methyltransferase (rxn03105): S-Adenosyl-L-methionine + 3',4',5,6-Tetrahydroxy-3,7-dimethoxyflavone <=> S-Adenosyl-homocysteine + 3',4',5-Trihydroxy-3,6,7-trimethoxyflavone. EC 2.1.1.84; KEGG R04505; MetaCyc 2.1.1.84-RXN; Rhea 18717, 18718, 18719, 18720; also called 6-O-methyltransferase; 6-OMT; S-Adenosyl-L-methionine:3',4',5,6-tetrahydroxy-3,7-dimethoxyflavone; S-adenosyl-L-methionine:5,6,3',4'-tetrahydroxy-3,7-dimethoxyflavone 6-O-methyltransferase
S-Adenosyl-L-methionine:protein-L-histidine N-tele-methyltransferase (rxn06199): S-Adenosyl-L-methionine + Protein histidine <=> S-Adenosyl-homocysteine + H+ + Protein Ntau-methyl-L-histidine. EC 2.1.1.85; KEGG R02627
protein (histidine) methyltransferase (rxn17439): S-Adenosyl-L-methionine + Protein-Histidines <=> S-Adenosyl-homocysteine + H+ + Protein-N-methyl-histidines. EC 2.1.1.85; MetaCyc 2.1.1.85-RXN; also called S-adenosyl methionine:protein-histidine N-methyltransferase; S-adenosyl-L-methionine:protein-L-histidine N-tele-methyltransferase; actin-specific histidine methyltransferase; protein methylase IV; not balanced as written (MI:+:1/H:-1|CI:-1)
5-Methyl-5,6,7,8-tetrahydromethanopterin:2-mercaptoethanesulfonate 2-methyltransferas (rxn03020): CoM + 5-Methyl-H4MPT => H4MPT + Methyl CoM. EC 2.1.1.86; KEGG R04347; MetaCyc 2.1.1.86-RXN; also called 2-methyltransferas; 5-Methyl-5,6,7,8-tetrahydromethanopterin:2-mercaptoethanesulfonate; 5-methyl-5,6,7,8-tetrahydromethanopterin:2-mercaptoethanesulfonate 2-methyltransferase; tetrahydromethanopterin S-methyltransferase
tetrahydromethanopterin methyltransferase (rxn17440): CoM + 5-Methyl-H4MPT => H4MPT + Methyl CoM. EC 2.1.1.86; KEGG R04347; MetaCyc 2.1.1.86-RXN; also called 2-methyltransferas; 5-Methyl-5,6,7,8-tetrahydromethanopterin:2-mercaptoethanesulfonate; 5-Methyl-5,6,7,8-tetrahydromethanopterin:2-mercaptoethanesulfonate 2-methyltransferas; 5-methyl-5,6,7,8-tetrahydromethanopterin:2-mercaptoethanesulfonate 2-methyltransferase; obsolete duplicate of rxn03020
unnamed reaction (rxn45838): H4MPT => CoM + 5-Methyl-H4MPT. EC 2.1.1.86; MetaCyc 2.1.1.86-RXN; not balanced as written (MI:C:-3/H:-7/O:-3/S:-2|CI:1)
S-Adenosyl-L-methionine:pyridine N-methyltransferase (rxn02054): S-Adenosyl-L-methionine + Pyridine <=> S-Adenosyl-homocysteine + N-Methylpyridinium. EC 2.1.1.87; KEGG R02862; MetaCyc PYRIDINE-N-METHYLTRANSFERASE-RXN; Rhea 16893, 16894, 16895, 16896; also called pyridine N-methyltransferase; pyridine methyltransferase
S-Adenosyl-L-methionine:3,3',4',5,7,8-hexahydroxyflavone 8-O-methyltransferase (rxn03049): S-Adenosyl-L-methionine + 3,3',4',5,7,8-Hexahydroxyflavone <=> S-Adenosyl-homocysteine + 2 H+ + 3,3',4',5,7-Pentahydroxy-8-methoxyflavone. EC 2.1.1.88; KEGG R04398; MetaCyc 2.1.1.88-RXN; Rhea 16593, 16594, 16595, 16596; also called 8-O-methyltransferase; 8-hydroxyquercetin 8-O-methyltransferase; 8-hydroxyquercitin 8-O-methyltransferase [mis-spelt]; S-Adenosyl-L-methionine:3,3',4',5,7,8-hexahydroxyflavone
S-Adenosyl-L-methionine:5,8,13,13a-tetrahydrocolumbamine 2-O-methyltransferase (rxn02857): S-Adenosyl-L-methionine + Isocorypalmine <=> S-Adenosyl-homocysteine + H+ + Tetrahydropalmatine. EC 2.1.1.89; KEGG R04077; MetaCyc 2.1.1.89-RXN; Rhea 22536, 22537, 22538, 22539; also called 2-O-methyltransferase; S-Adenosyl-L-methionine:5,8,13,13a-tetrahydrocolumbamine; tetrahydrocolumbamine 2-O-methyltransferase; tetrahydrocolumbamine methyltransferase
methanol:5-hydroxybenzimidazolylcobamide Co-methyltransferase (rxn03044): H+ + Methanol + 5-Hydroxybenzimidazolylcobamide => H2O + Co-Methyl-Co-5-hydroxybenzimidazolylcob(I)amide. EC 2.1.1.90; MetaCyc 2.1.1.90-RXN; also called MT 1; methanol cobalamin methyltransferase; methanol-5-hydroxybenzimidazolylcobamide Co-methyltransferase; methanol:5-hydroxybenzimidazolylcobamide methyltransferase; not balanced as written (MI:-:-1)